Procarbazine
Rattus norvegicus, Comparative Toxicogenomics Database, MeSH D011344

Procarbazine results in decreased activity of protein:
- Aoc3 (PMID 8583353)

Procarbazine results in increased activity of protein:
- Maoa (PMID 8583353)

Procarbazine results in decreased expression of mRNA:
- Prm1 (PMID 8226304)
